RNA5SP510 (Homo sapiens): relations recorded in Comparative Toxicogenomics Database

RNA5SP510 is affected by sodium arsenite [PMID 25879800].